MNXR107929: ferrocytochrome:nitrate oxidoreductase

Reaction: nitrite (MNXM107) + 2 Ferricytochrome (MNXM731978) + H2O (WATER) = 2 Ferrocytochrome (MNXM5750) + nitric acid (MNXM732399)
Not balanced or not checked.
Compounds:
- nitrite (MNXM107; chebi:16301), NO2, charge -1, SMILES O=N[O-]
- Ferricytochrome (MNXM731978; keggC:C00923)
- H2O (WATER; mnx:WATER), H2O, charge 0, SMILES [H]O[H]
- Ferrocytochrome (MNXM5750; hmdb:HMDB0012947), C33H32FeN4O4, charge 2, SMILES C=CC1=C2C=C3C(C)=C(C)C4=[N+]3[Fe]35N6C(=C4)C(C)=C(CCC(=O)O)C6=CC4=[N+]3C(=CC(=C1C)N25)C(C)=C4CCC(=O)O
- nitric acid (MNXM732399; chebi:48107), HNO3, charge 0, SMILES [H]O[N+](=O)[O-]
EC numbers: 1.9.6.1 (nitrate reductase (cytochrome))

The same reaction in each source database:
- KEGG R03071 (ferrocytochrome:nitrate oxidoreductase): 2 Ferrocytochrome + Nitrate <=> 2 Ferricytochrome + Nitrite + H2O
